Caption: Illustrated Working Model. Schematic model depicting the distinct signaling pathways activated in breast cancer cells (MDA-EV) and Tpm2.1-expressing cells (MDA-Tpm2.1), following their separation into non-apoptotic (TpmNoAp) and apoptotic (TpmApop) subpopulations after 5 h and 4 days in suspension. The model highlights subpopulation-specific pathway adaptations and the associated cellular fates under anchorage-independent conditions. Created in https://BioRender.com
Paper: Targeting the Akt–EphA2 axis and cell–cell adhesion enhances anoikis sensitivity in cancer cells. Anat Galis Vivante, et al. Sci Rep. 2026;16(NA). PMC12905416, F6
Pathway figure: Illustrated Working Model
